Target: TMEM192
Organism: Homo sapiens
Identifier: Q8IY95
Protein name: Transmembrane protein 192

Regulation collected from pathway and interaction resources:
1. ATM (Serine-protein kinase ATM) acts on TMEM192 [SPIKE; PMID 17525332]
2. MYC (Myc proto-oncogene protein) activates TMEM192 [SPIKE; PMID 17093053]
3. E2F4 (Transcription factor E2F4) regulates transcription of TMEM192 [HTRIdb; PMID 17531812]
4. FOXP3 (Forkhead box protein P3) regulates transcription of TMEM192 [HTRIdb; PMID 20554955]

Intercellular roles and location: intracellular, transmembrane